Crosstalk between the Gln/Glu Metabolic Pathway, Cell Signaling, and the Immune System in PCa Cells
Fueling Prostate Cancer: The Central Role of Glutamine/Glutamate Metabolic Reprogramming. Ahmed S. Alhallaq, et al. Asian Pac J Cancer Prev. 2025;26(9). PMC12862416, F3

Crosstalk between the Gln/Glu Metabolic Pathway, Cell Signaling, and the Immune System in PCa Cells. Gln enters the cell via SLC1A5 and mitochondria via the SLC1A5 variant. Then, Gln is converted to Glu by GLS, leading to the TCA cycle fueling and thus NADPH production that is involved in the generation of thioredoxin and GSH, which contribute to redox homeostasis. Glu is released outside the mitochondria via SLC25A22 and stimulates Stat3 downstream signaling, which is implicated in cancer invasion. SLC7A11 effluxes Glu and influxes cystine, a component of GSH and thioredoxin biosynthesis, and the secreted Glu provokes mGluR1 signaling, stimulating various signaling pathways including MAPK/ERK and PI3K/AKT/mTOR, promoting NF-κB signaling that stimulates GLS by Rho GTPases. Nrf2 indirectly stimulates NADPH, GSH, and thioredoxin biosynthesis via increasing the expression of SLC7A11/xCT. Moreover, PSMA enzymes, folate hydrolase, and N-acetylated alpha-linked acidic dipeptidase release Glu from the enzyme substrates, leading to upregulation of mGluR1 downstream signaling. AR/c-Myc/mTOR also induces SLC1A5 and GLS, leading to accelerated glutaminolysis. On the contrary, HepaCAM can mitigate GLS activity and negatively regulate glutaminolysis. In addition, mTOR signaling provokes K-Ras, which activates GOT1 that enhances α-KG and aspartate generation, essential components for nucleotide generation. However, Gln depletion leads to PD-L1 elevated expression by EGFR/ERK/c-Jun or CaMKIIA/NF-κB signaling in PCa, resulting in immune cell suppression. TAMs in the TME also express PD-L1 and release immunosuppressive cytokines such as IL-6, IL-10, and TGF-β, inhibiting T cells

Automatic matches of the figure's words to Homo sapiens gene names (unchecked): SLC7A11, MTOR, AR, RHO, SLC25A22, EGFR, HEPACAM, STAT3, TAM
